L-homocysteine biosynthesis in Mycobacterium bovis (strain ATCC BAA-935 / AF2122/97)

Class: Amino-acid biosynthesis

Sub-pathway: L-homocysteine from S-adenosyl-L-homocysteine
Step 1 of 1: Adenosylhomocysteinase, gene ahcY (BQ2027_MB3276C), UniProt Q7TWW7, EC 3.13.2.1
  S-adenosyl-L-homocysteine + H2O = L-homocysteine + adenosine [RHEA:21708]
  Cofactors: NAD(+)
  Location: Cytoplasm
  Function: May play a key role in the regulation of the intracellular concentration of adenosylhomocysteine.
  Evidence for the pathway: by sequence model
